iECO111_1330: Transport Inner Membrane
Organism: Escherichia coli O111:H- str. 11128
7 reactions and 5 genes.

1. Tartrate facilitated transport periplasm
   L-tartrate [periplasm] ⇌ L-tartrate [cytosol]
   MetaNetX MNXR104724

2. Aminoimidazole riboside facilitated transport periplasm
   Aminoimidazole-riboside [periplasm] ⇌ Aminoimidazole-riboside [cytosol]
   MetaNetX MNXR95648

3. 4 hydroxyphenylacetate transport in via proton symport periplasm
   4-Hydroxyphenylacetate [periplasm] + H+ [periplasm] → 4-Hydroxyphenylacetate [cytosol] + H+ [cytosol]
   Genes: hpaX [ECO111_5208]
   MetaNetX MNXR95020

4. L cystine uptake via ABC system periplasm, EC 3.6.3.21
   ATP [cytosol] + L Cystine [periplasm] + H2O [cytosol] → ADP [cytosol] + L Cystine [cytosol] + H+ [cytosol] + Phosphate [cytosol]
   MetaNetX MNXR97003

5. Oxaloacetate transport via proton symport 2 H  periplasm
   2 H+ [periplasm] + Oxaloacetate [periplasm] → 2 H+ [cytosol] + Oxaloacetate [cytosol]
   Genes: dctA [ECO111_4342]
   MetaNetX MNXR102101

6. Salicin transport via PEPPyr  periplasm
   Phosphoenolpyruvate [cytosol] + Salicin [periplasm] → Pyruvate [cytosol] + Salicin 6-phosphate [cytosol]
   Genes: ECO111_1932 and ECO111_1933 and ECO111_1934
   MetaNetX MNXR104266

7. Cellobiose transport via PEPPyr  periplasm
   Cellobiose [periplasm] + Phosphoenolpyruvate [cytosol] → Cellobiose 6 phosphate [cytosol] + Pyruvate [cytosol]
   Genes: ECO111_1932 and ECO111_1933 and ECO111_1934
   MetaNetX MNXR96759